Type: small molecule
Organism: Homo sapiens

Targets:
- [this small molecule] up-regulates Proliferation (phenotype) (indirect). PMID 14617280

Regulator: spermine
Identifier: CHEBI:15746